# References for The Unknown IT-5 (UIT5) Family (TC 9.B.52)

Marani, P., S. Wagner, L. Baars, P. Genevaux, J.W. de Gier, I. Nilsson, R. Casadio, and G. von Heijne. (2006). New Escherichia coli outer membrane proteins identified through prediction and experimental verification. Protein. Sci. 15: 884-889. 16522795